Quercetin (part 6 of 7)
Mus musculus, Comparative Toxicogenomics Database, MeSH D011794

- Quercetin inhibits the reaction [[APOE protein mutant form affects the susceptibility to Copper Sulfate] which results in increased lipid catabolic process], in Plasma (PMID 9568736)
- Quercetin inhibits the reaction [Benzo(a)pyrene results in increased lipid catabolic process], in Serum (PMID 18057710)
- Quercetin inhibits the reaction [Benzo(a)pyrene results in increased lipid catabolic process], in Lung (PMID 18057710)
- Quercetin inhibits the reaction [Cadmium Chloride results in increased lipid catabolic process], in Testis (PMID 21337715)
- Quercetin inhibits the reaction [Calcium Chloride results in increased lipid catabolic process], in Aorta (PMID 24337353)
- Quercetin inhibits the reaction [Carbon Tetrachloride results in increased lipid catabolic process], in Liver (PMID 26218279)
- Quercetin inhibits the reaction [Dietary Fats results in increased lipid catabolic process], in Heart (PMID 27260466)
- Quercetin inhibits the reaction [Dietary Fats results in increased lipid catabolic process], in Serum (PMID 22447684)
- Quercetin inhibits the reaction [Griseofulvin results in increased lipid catabolic process], in Liver (PMID 24523661)
- Quercetin inhibits the reaction [[Methionine deficiency co-treated with Choline deficiency] results in increased lipid catabolic process], in Liver (PMID 22915297)
- Quercetin inhibits the reaction [Okadaic Acid results in increased lipid catabolic process], in Hippocampus, Cell Line (PMID 27050422)
- Quercetin inhibits the reaction [perfluorooctanoic acid results in increased lipid catabolic process], in Liver (PMID 26054880)
- Quercetin inhibits the reaction [Streptozocin results in increased lipid catabolic process], in Embryo, Mammalian, Neural Tube (PMID 26887929)
- Quercetin results in increased lipid catabolic process, in Liver (PMID 24523661)
- Quercetin results in increased lipid droplet formation, in 3T3-L1 Cells, Adipocytes (PMID 30445784)
- Quercetin inhibits the reaction [Lipopolysaccharides results in increased lipid droplet organization], in Bone Marrow, Macrophages (PMID 22869926)
- Quercetin inhibits the reaction [[Dietary Fats co-treated with Dietary Sucrose] results in decreased lipid homeostasis], in Liver (PMID 21462320)
- Quercetin inhibits the reaction [[Dietary Fats co-treated with Dietary Sucrose] results in decreased lipid homeostasis], in Plasma (PMID 21462320)
- Quercetin inhibits the reaction [[[Dietary Fats co-treated with Dietary Sucrose] results in decreased lipid homeostasis] which results in increased abundance of Cholesterol], in Liver (PMID 21462320)
- Quercetin inhibits the reaction [[[Dietary Fats co-treated with Dietary Sucrose] results in decreased lipid homeostasis] which results in increased abundance of Cholesterol], in Plasma (PMID 21462320)
- Quercetin inhibits the reaction [[[Dietary Fats co-treated with Dietary Sucrose] results in decreased lipid homeostasis] which results in increased abundance of Fatty Acids, Nonesterified], in Plasma (PMID 21462320)
- Quercetin inhibits the reaction [[[Dietary Fats co-treated with Dietary Sucrose] results in decreased lipid homeostasis] which results in increased abundance of Triglycerides], in Liver (PMID 21462320)
- Quercetin inhibits the reaction [[[Dietary Fats co-treated with Dietary Sucrose] results in decreased lipid homeostasis] which results in increased abundance of Triglycerides], in Plasma (PMID 21462320)
- Quercetin inhibits the reaction [[Methionine deficiency co-treated with Choline deficiency] results in decreased lipid homeostasis], in Liver (PMID 25712622)
- Quercetin inhibits the reaction [[[Methionine deficiency co-treated with Choline deficiency] results in decreased lipid homeostasis] which results in increased abundance of Fatty Acids, Nonesterified], in Liver (PMID 25712622)
- Quercetin inhibits the reaction [[[Methionine deficiency co-treated with Choline deficiency] results in decreased lipid homeostasis] which results in increased abundance of Triglycerides], in Liver (PMID 25712622)
- Quercetin inhibits the reaction [[Dexamethasone co-treated with 1-Methyl-3-isobutylxanthine co-treated with INS1 protein] results in increased lipid metabolic process], in 3T3-L1 Cells, Cytoplasm (PMID 18586010)
- Quercetin inhibits the reaction [Dietary Fats affects lipid metabolic process], in Epididymis, Adipose Tissue (PMID 24025686)
- Quercetin analog inhibits the reaction [[Indomethacin results in increased lipid oxidation] which results in increased abundance of Malondialdehyde], in Stomach (PMID 38447874)
- Quercetin inhibits the reaction [4-nitrophenol results in increased lipid oxidation], in Testis (PMID 23997041)
- Quercetin inhibits the reaction [[4-nitrophenol results in increased lipid oxidation] which results in increased abundance of Malondialdehyde], in Testis (PMID 23997041)
- Quercetin inhibits the reaction [Carbon Tetrachloride results in increased lipid oxidation], in Liver (PMID 25471833)
- Quercetin inhibits the reaction [[Carbon Tetrachloride results in increased lipid oxidation] which results in increased abundance of 4-hydroxy-2-nonenal], in Liver (PMID 25471833)
- Quercetin inhibits the reaction [[Carbon Tetrachloride results in increased lipid oxidation] which results in increased abundance of Malondialdehyde], in Liver (PMID 25471833)
- Quercetin inhibits the reaction [[Dietary Fats co-treated with Dietary Sucrose] results in increased lipid oxidation], in Liver (PMID 21462320)
- Quercetin inhibits the reaction [[[Dietary Fats co-treated with Dietary Sucrose] results in increased lipid oxidation] which results in increased abundance of Thiobarbituric Acid Reactive Substances], in Liver (PMID 21462320)
- Quercetin inhibits the reaction [Doxorubicin results in increased lipid oxidation], in Myocytes, Cardiac (PMID 24902966)
- Quercetin inhibits the reaction [[Doxorubicin results in increased lipid oxidation] which results in increased abundance of Malondialdehyde], in Myocytes, Cardiac (PMID 24902966)
- Quercetin inhibits the reaction [[Indomethacin results in increased lipid oxidation] which results in increased abundance of Malondialdehyde], in Stomach (PMID 38447874)
- Quercetin inhibits the reaction [lead acetate results in increased lipid oxidation], in Brain (PMID 23855546)
- Quercetin inhibits the reaction [[lead acetate results in increased lipid oxidation] which results in increased abundance of Thiobarbituric Acid Reactive Substances], in Brain (PMID 23855546)
- Quercetin inhibits the reaction [[Methionine deficiency co-treated with Choline deficiency] results in increased lipid oxidation], in Liver (PMID 25712622)
- Quercetin inhibits the reaction [[ochratoxin A results in increased lipid oxidation] which results in increased abundance of 4-hydroxy-2-nonenal], in Kidney (PMID 39053875)
- Quercetin inhibits the reaction [[ochratoxin A results in increased lipid oxidation] which results in increased abundance of Malondialdehyde], in Kidney (PMID 39053875)
- Quercetin results in decreased lipid oxidation, in Liver (PMID 21462320)
- [Quercetin results in decreased lipid oxidation] which results in decreased abundance of Thiobarbituric Acid Reactive Substances, in Liver (PMID 21462320)
- Quercetin inhibits the reaction [2,2'-azobis(2-amidinopropane) results in increased lipoprotein oxidation], in Macrophages, Cell Line (PMID 9409251)
- Quercetin inhibits the reaction [[APOE protein mutant form affects the susceptibility to 2,2'-azobis(2-amidinopropane)] which results in increased lipoprotein oxidation], in Plasma (PMID 9568736)
- Quercetin inhibits the reaction [[APOE protein mutant form affects the susceptibility to Copper Sulfate] which results in increased lipoprotein oxidation], in Plasma (PMID 9568736)
- Quercetin inhibits the reaction [APOE protein mutant form results in increased lipoprotein oxidation], in Plasma (PMID 9409251)
- Quercetin inhibits the reaction [[APOE protein mutant form results in increased susceptibility to 2,2'-azobis(2-amidinopropane)] which results in increased lipoprotein oxidation], in Plasma (PMID 9409251)
- Quercetin inhibits the reaction [[APOE protein mutant form results in increased susceptibility to Copper Sulfate] which results in increased lipoprotein oxidation], in Plasma (PMID 9409251)
- Quercetin inhibits the reaction [Copper Sulfate results in increased lipoprotein oxidation], in Macrophages, Cell Line (PMID 9409251)
- Quercetin inhibits the reaction [Rotenone results in decreased locomotion involved in locomotory behavior] (PMID 35822592)
- Quercetin inhibits the reaction [Oxygen results in decreased lung alveolus development], in Lung (PMID 29432836)
- Quercetin inhibits the reaction [Ovalbumin results in increased mast cell degranulation], in Eye, Conjunctiva (PMID 31672514)
- Quercetin inhibits the reaction [Dietary Fats results in increased mast cell migration], in Epididymis, Adipose Tissue, White (PMID 24465016)
- Quercetin inhibits the reaction [POMC protein results in increased melanin biosynthetic process], in Skin, Cell Line, Tumor (PMID 21290442)
- Quercetin results in decreased melanin biosynthetic process, in Skin, Cell Line, Tumor (PMID 21290442)
- Quercetin inhibits the reaction [[Cisplatin affects membrane lipid catabolic process] which results in increased abundance of Malondialdehyde], in Cochlea (PMID 38490643)
- Quercetin inhibits the reaction [[Cisplatin affects membrane lipid catabolic process] which results in increased abundance of Malondialdehyde], in Stria Vascularis, Pericytes, Cells, Cultured (PMID 38490643)
- Quercetin inhibits the reaction [Rotenone results in decreased memory] (PMID 35822592)
- Quercetin affects the reaction [[sodium arsenate affects metabolic process] which affects the abundance of 5-aminolevulinic acid hexyl ester], in Intestines (PMID 37797956)
- Quercetin affects the reaction [[sodium arsenate affects metabolic process] which affects the abundance of andrographolide], in Intestines (PMID 37797956)
- Quercetin affects the reaction [[sodium arsenate affects metabolic process] which affects the abundance of Cantharidin], in Intestines (PMID 37797956)
- Quercetin affects the reaction [[sodium arsenate affects metabolic process] which affects the abundance of ganoderic acid H], in Intestines (PMID 37797956)
- Quercetin affects the reaction [[sodium arsenate affects metabolic process] which affects the abundance of gluconic acid], in Intestines (PMID 37797956)
- Quercetin affects the reaction [[sodium arsenate affects metabolic process] which affects the abundance of n-propyl thiosulfate], in Intestines (PMID 37797956)
- Quercetin affects the reaction [[sodium arsenate affects metabolic process] which affects the abundance of orotidine], in Intestines (PMID 37797956)
- Quercetin affects the reaction [[sodium arsenate affects metabolic process] which affects the abundance of pteroic acid], in Intestines (PMID 37797956)
- Quercetin inhibits the reaction [[[Azoxymethane co-treated with Dextran Sulfate] affects metabolic process] which results in decreased abundance of Gentian Violet], in Serum (PMID 32537472)
- Quercetin inhibits the reaction [[[Azoxymethane co-treated with Dextran Sulfate] affects metabolic process] which results in decreased abundance of Indican], in Serum (PMID 32537472)
- Quercetin inhibits the reaction [[[Azoxymethane co-treated with Dextran Sulfate] affects metabolic process] which results in decreased abundance of indoxyl], in Serum (PMID 32537472)
- Quercetin inhibits the reaction [[[Azoxymethane co-treated with Dextran Sulfate] affects metabolic process] which results in decreased abundance of N-acetylserotonin], in Serum (PMID 32537472)
- Quercetin inhibits the reaction [[[Azoxymethane co-treated with Dextran Sulfate] affects metabolic process] which results in increased abundance of 2-hydroxybutyric acid], in Serum (PMID 32537472)
- Quercetin inhibits the reaction [[[Azoxymethane co-treated with Dextran Sulfate] affects metabolic process] which results in increased abundance of alpha-ketobutyric acid], in Serum (PMID 32537472)
- [Quercetin results in decreased response to muscle activity] which results in decreased microglial cell activation, in Spinal Cord (PMID 27583449)
- Doxorubicin promotes the reaction [Quercetin affects mitotic cell cycle], in Blood, Cell Line, Tumor (PMID 25543474)
- Quercetin affects mitotic cell cycle, in Blood, Cell Line, Tumor (PMID 25543474)
- Quercetin promotes the reaction [Doxorubicin affects mitotic cell cycle], in Blood, Cell Line, Tumor (PMID 25543474)
- erastin inhibits the reaction [Quercetin inhibits the reaction [ochratoxin A results in increased necrotic cell death]], in Kidney Tubules, Proximal, Epithelial Cells (PMID 39053875)
- Quercetin inhibits the reaction [ochratoxin A results in increased necrotic cell death], in Kidney Tubules, Proximal, Epithelial Cells (PMID 39053875)
- Quercetin results in increased necrotic cell death, in Breast, Cell Line, Tumor (PMID 32757775)
- Quercetin results in increased negative regulation of cellular response to gamma radiation, in Ganglia, Spinal, Neurons, Cells, Cultured (PMID 30368985)
- [Quercetin results in increased negative regulation of cellular response to gamma radiation] which results in decreased expression of CASP12 mRNA, in Ganglia, Spinal, Neurons, Cells, Cultured (PMID 30368985)
- [Quercetin results in increased negative regulation of cellular response to gamma radiation] which results in decreased expression of DDIT3 mRNA, in Ganglia, Spinal, Neurons, Cells, Cultured (PMID 30368985)
- [Quercetin results in increased negative regulation of cellular response to gamma radiation] which results in decreased expression of DDIT3 protein, in Ganglia, Spinal, Neurons, Cells, Cultured (PMID 30368985)
- [Quercetin results in increased negative regulation of cellular response to gamma radiation] which results in decreased expression of HSPA5 mRNA, in Ganglia, Spinal, Neurons, Cells, Cultured (PMID 30368985)
- [Quercetin results in increased negative regulation of cellular response to gamma radiation] which results in decreased expression of MAPK8 protein, in Ganglia, Spinal, Neurons, Cells, Cultured (PMID 30368985)
- [Quercetin results in increased negative regulation of cellular response to gamma radiation] which results in decreased expression of MAPK8 protein modified form, in Ganglia, Spinal, Neurons, Cells, Cultured (PMID 30368985)
- [Quercetin results in increased negative regulation of cellular response to gamma radiation] which results in decreased expression of MAPK9 protein, in Ganglia, Spinal, Neurons, Cells, Cultured (PMID 30368985)
- [Quercetin results in increased negative regulation of cellular response to gamma radiation] which results in decreased expression of MAPK9 protein modified form, in Ganglia, Spinal, Neurons, Cells, Cultured (PMID 30368985)
- [Quercetin results in increased negative regulation of cellular response to gamma radiation] which results in decreased expression of TNF mRNA, in Ganglia, Spinal, Neurons, Cells, Cultured (PMID 30368985)
- [Quercetin results in increased negative regulation of cellular response to gamma radiation] which results in increased expression of TUBB3 protein, in Ganglia, Spinal, Neurons, Cells, Cultured (PMID 30368985)
- [Quercetin results in increased negative regulation of cellular response to gamma radiation] which results in increased negative regulation of response to endoplasmic reticulum stress, in Ganglia, Spinal, Neurons, Cells, Cultured (PMID 30368985)
- [Quercetin results in increased negative regulation of cellular response to gamma radiation] which results in increased positive regulation of cell population proliferation, in Ganglia, Spinal, Neurons, Cells, Cultured (PMID 30368985)
- Quercetin results in increased negative regulation of gastro-intestinal system smooth muscle contraction, in Gastrointestinal Tract (PMID 25967872)
- Quercetin inhibits the reaction [Diethylnitrosamine results in increased negative regulation of glutathione peroxidase activity], in Liver (PMID 34726822)
- 1H-(1,2,4)oxadiazolo(4,3-a)quinoxalin-1-one inhibits the reaction [Quercetin results in increased negative regulation of membrane depolarization], in Interstitial Cells of Cajal, Intestine, Small, Cells, Cultured (PMID 25967872)
- 8-(4-chlorophenylthio)guanosine 3',5'-cyclic monophosphorothioate inhibits the reaction [Quercetin results in increased negative regulation of membrane depolarization], in Interstitial Cells of Cajal, Intestine, Small, Cells, Cultured (PMID 25967872)
- guanosine 5'-O-(2-thiodiphosphate) inhibits the reaction [Quercetin results in increased negative regulation of membrane depolarization], in Interstitial Cells of Cajal, Intestine, Small, Cells, Cultured (PMID 25967872)
- Naloxone inhibits the reaction [Quercetin results in increased negative regulation of membrane depolarization], in Interstitial Cells of Cajal, Intestine, Small, Cells, Cultured (PMID 25967872)
- Nitric Oxide deficiency inhibits the reaction [Quercetin results in increased negative regulation of membrane depolarization], in Interstitial Cells of Cajal, Intestine, Small, Cells, Cultured (PMID 25967872)
- Quercetin results in increased negative regulation of membrane depolarization, in Interstitial Cells of Cajal, Intestine, Small, Cells, Cultured (PMID 25967872)
- Quercetin inhibits the reaction [Cisplatin results in increased negative regulation of mitochondrial membrane potential], in Stria Vascularis, Pericytes, Cells, Cultured, Mitochondria (PMID 38490643)
- Quercetin results in increased negative regulation of mitotic cell cycle, in Liver, Cell Line, Tumor (PMID 26623679)
- Quercetin inhibits the reaction [Cisplatin results in increased negative regulation of superoxide dismutase activity], in Cochlea (PMID 38490643)
- Quercetin inhibits the reaction [Cisplatin results in increased negative regulation of superoxide dismutase activity], in Stria Vascularis, Pericytes, Cells, Cultured (PMID 38490643)
- Quercetin inhibits the reaction [Diethylnitrosamine results in increased negative regulation of superoxide dismutase activity], in Liver (PMID 34726822)
- Quercetin inhibits the reaction [Ethanol results in increased negative regulation of superoxide dismutase activity], in Liver (PMID 24569067)
- Quercetin inhibits the reaction [[Iron co-treated with Ethanol] results in increased negative regulation of superoxide dismutase activity], in Liver (PMID 24569067)
- Quercetin inhibits the reaction [Iron results in increased negative regulation of superoxide dismutase activity], in Liver (PMID 24569067)
- Quercetin inhibits the reaction [Rotenone results in decreased neuron projection development], in Corpus Striatum, Dopaminergic Neurons (PMID 35822592)
- Quercetin affects the reaction [CCL2 protein affects nitric oxide biosynthetic process], in Serum (PMID 20361964)
- Quercetin affects the reaction [CX3CR1 protein affects nitric oxide biosynthetic process], in Serum (PMID 20361964)
- [Quercetin co-treated with sodium nitrate] results in increased nitric oxide biosynthetic process, in Fibroblasts, Cells, Cultured (PMID 24860958)
- Quercetin inhibits the reaction [Carbon Tetrachloride results in decreased nitric oxide biosynthetic process], in Liver (PMID 26218279)
- Quercetin inhibits the reaction [[lipopolysaccharide, Escherichia coli O111 B4 co-treated with IFNG protein] results in increased nitric oxide biosynthetic process], in Microglia, Cell Line, Transformed (PMID 20060843)
- Quercetin inhibits the reaction [lipopolysaccharide, Escherichia coli O111 B4 results in increased nitric oxide biosynthetic process], in RAW 264.7 Cells (PMID 23353651)
- Quercetin inhibits the reaction [Lipopolysaccharides results in increased nitric oxide biosynthetic process], in RAW 264.7 Cells (PMID 15630180, 22185406, 23735482)
- Quercetin inhibits the reaction [Lipopolysaccharides results in increased nitric oxide biosynthetic process], in Peritoneum, Macrophages (PMID 22185406)
- Quercetin inhibits the reaction [Lipopolysaccharides results in increased nitric oxide biosynthetic process], in Brain, Microglia, Cell Line, Transformed (PMID 26505893)
- Quercetin results in decreased nitric oxide biosynthetic process, in Serum (PMID 20361964)
- tin protoporphyrin IX inhibits the reaction [Quercetin inhibits the reaction [Lipopolysaccharides results in increased nitric oxide biosynthetic process]], in RAW 264.7 Cells (PMID 24040572)
- tin protoporphyrin IX inhibits the reaction [Quercetin inhibits the reaction [Lipopolysaccharides results in increased nitric oxide biosynthetic process]], in Brain, Microglia, Cell Line, Transformed (PMID 26505893)
- TOLLIP protein affects the reaction [Quercetin inhibits the reaction [lipopolysaccharide, Escherichia coli O111 B4 results in increased nitric oxide biosynthetic process]], in RAW 264.7 Cells (PMID 23353651)
- Quercetin results in increased nitric oxide-cGMP-mediated signaling pathway, in Interstitial Cells of Cajal, Intestine, Small (PMID 25967872)
- Quercetin analog inhibits the reaction [[Indomethacin affects nitric oxide metabolic process] which results in increased abundance of Nitric Oxide], in Stomach (PMID 38447874)
- Quercetin analog inhibits the reaction [[Lipopolysaccharides affects nitric oxide metabolic process] which results in increased abundance of Nitric Oxide], in RAW 264.7 Cells (PMID 38447874)
- Quercetin inhibits the reaction [[Indomethacin affects nitric oxide metabolic process] which results in increased abundance of Nitric Oxide], in Stomach (PMID 38447874)
- Quercetin inhibits the reaction [[Lipopolysaccharides affects nitric oxide metabolic process] which results in increased abundance of Nitric Oxide], in RAW 264.7 Cells (PMID 37390879, 38447874)
- Quercetin inhibits the reaction [Lipopolysaccharides results in increased nitric oxide production involved in inflammatory response], in RAW 264.7 Cells (PMID 18809656)
- Quercetin inhibits the reaction [Lipopolysaccharides results in increased nitric oxide production involved in inflammatory response], in Macrophages, Peritoneal, Cells, Cultured (PMID 18809656)
- Quercetin affects the reaction [Dietary Fats affects nitric-oxide synthase activity], in Aorta (PMID 24017971)
- Quercetin affects the reaction [Dietary Fats affects nitric-oxide synthase activity], in Heart (PMID 27260466)
- [Quercetin co-treated with sodium nitrate] results in increased nitric-oxide synthase activity, in Fibroblasts, Cells, Cultured (PMID 24860958)
- Quercetin inhibits the reaction [Lipopolysaccharides results in increased plasma membrane raft assembly], in Macrophages (PMID 18720166)
- Quercetin inhibits the reaction [[Dietary Fats co-treated with Dietary Sucrose] results in increased positive regulation of adipose tissue development], in Intra-Abdominal Fat (PMID 21462320)
- Quercetin inhibits the reaction [Dietary Fats results in increased positive regulation of adipose tissue development], in Epididymis, Adipose Tissue, White (PMID 24465016)
- Quercetin inhibits the reaction [Dietary Fats results in increased positive regulation of adipose tissue development], in Subcutaneous Fat (PMID 24465016)
- Quercetin inhibits the reaction [[Oxygen deficiency co-treated with Blood Glucose deficiency] results in increased positive regulation of apoptotic DNA fragmentation], in Hippocampus (PMID 16806698)
- Quercetin inhibits the reaction [4-nitrophenol results in increased positive regulation of apoptotic process], in Testis, Germ Cells (PMID 23997041)
- Quercetin inhibits the reaction [Cisplatin results in increased positive regulation of apoptotic process], in Stria Vascularis, Pericytes, Cells, Cultured (PMID 38490643)
- Quercetin inhibits the reaction [Doxorubicin results in increased positive regulation of apoptotic process], in Myocytes, Cardiac (PMID 24902966)
- TRPM7 protein promotes the reaction [Quercetin results in increased positive regulation of apoptotic process], in HEK293 Cells (PMID 24647664)
- Quercetin inhibits the reaction [TRPM7 protein results in increased positive regulation of cation transmembrane transport], in HEK293 Cells (PMID 24647664)
- Quercetin inhibits the reaction [Copper Sulfate results in increased positive regulation of cell death], in Neurons, Cell Line, Tumor (PMID 25216733)
- Quercetin results in increased positive regulation of cell death, in Microglia, Cell Line (PMID 23942037)
- Quercetin results in increased positive regulation of cell death, in Neural Stem Cells, Neuroglia, Cell Line, Tumor, Hybrid Cells (PMID 23628706)
- Quercetin results in increased positive regulation of cell death, in RAW 264.7 Cells (PMID 15832817)
- Quercetin results in increased positive regulation of cell death, in Macrophages, Peritoneal, Cells, Cultured (PMID 18809656)
- Quercetin results in increased positive regulation of cell death, in T-Lymphocytes, Tumor Cells, Cultured (PMID 25658812)
- Quercetin inhibits the reaction [Dietary Fats results in increased positive regulation of cell growth], in Epididymis, Adipocytes, White (PMID 24465016)
- Quercetin results in decreased positive regulation of cell population proliferation, in Neural Stem Cells, Neuroglia, Cell Line, Tumor, Hybrid Cells (PMID 23628706)
- Quercetin inhibits the reaction [[Azoxymethane co-treated with Dextran Sulfate] results in increased positive regulation of cellular response to oxidative stress], in Colon (PMID 32537472)
- 7-oxozeanol inhibits the reaction [Quercetin results in increased positive regulation of cholesterol efflux], in RAW 264.7 Cells (PMID 22711909)
- 7-oxozeanol inhibits the reaction [Quercetin results in increased positive regulation of cholesterol efflux], in Bone Marrow, Macrophages, Cells, Cultured (PMID 22711909)
- MAPK14 protein promotes the reaction [Quercetin results in increased positive regulation of cholesterol efflux], in RAW 264.7 Cells (PMID 22711909)
- Quercetin results in increased positive regulation of cholesterol efflux, in RAW 264.7 Cells (PMID 22711909)
- Quercetin results in increased positive regulation of cholesterol efflux, in Bone Marrow, Macrophages, Cells, Cultured (PMID 22711909)
- Quercetin inhibits the reaction [Lipopolysaccharides results in increased positive regulation of DNA-binding transcription factor activity], in RAW 264.7 Cells (PMID 15832817)
- Quercetin inhibits the reaction [lipopolysaccharide, E coli O55-B5 results in increased positive regulation of ERK1 and ERK2 cascade], in RAW 264.7 Cells (PMID 27257013)
- Quercetin inhibits the reaction [Dietary Fats results in increased positive regulation of fat cell proliferation], in Muscle, Skeletal (PMID 24586721)
- Quercetin inhibits the reaction [Dietary Fats results in decreased positive regulation of fatty acid beta-oxidation], in Muscle, Skeletal (PMID 24586721)
- Quercetin inhibits the reaction [[Dietary Fats results in decreased positive regulation of fatty acid beta-oxidation] which affects the abundance of acylcarnitine], in Muscle, Skeletal (PMID 24586721)
- Quercetin inhibits the reaction [4-nitrophenol results in decreased positive regulation of glutathione peroxidase activity], in Testis (PMID 23997041)
- Quercetin results in decreased positive regulation of glycolytic process, in T-Lymphocytes, Tumor Cells, Cultured (PMID 25658812)
- Quercetin inhibits the reaction [Carbon Tetrachloride results in increased positive regulation of hepatic stellate cell activation], in Hepatic Stellate Cells (PMID 27601294)
- Quercetin inhibits the reaction [sodium arsenite results in decreased positive regulation of histone H3-K9 dimethylation], in Leydig Cells, Cell Line, Tumor (PMID 28414027)
- Quercetin inhibits the reaction [sodium arsenite results in decreased positive regulation of histone H3-K9 trimethylation], in Leydig Cells, Cell Line, Tumor (PMID 28414027)
- Quercetin inhibits the reaction [[Azoxymethane co-treated with Dextran Sulfate] results in increased positive regulation of inflammatory response], in Colon (PMID 32537472)
